Caption: Three major metabolic pathways that generating and consuming AKG. The left part shows TCA cycle, in which isocitrate is converted to AKG by IDH3 in mitochondrion, and subsequently AKG is catalyzed by α-KGDH to generate succinyl-CoA. The right part illustrates the other two signaling which utilize glutamine to generate AKG, namely glutaminase I pathway (occurring mostly in mitochondrion) and glutaminase II pathway (both in the cytosol and mitochondrion). Besides, AKG is also involved in amino acids metabolism, as demonstrated in the upper right.
Paper: Disrupted Alpha-Ketoglutarate Homeostasis: Understanding Kidney Diseases from the View of Metabolism and Beyond. Lijing Guo, et al. Diabetes Metab Syndr Obes. 2022;15:1961-1974. PMC9248815, F1
Pathway figure: Disrupted Alpha-Ketoglutarate Homeostasis: Understanding Kidney Diseases from the View of Metabolism and Beyond
